Destruction complex of beta-catenin in colorectal carcinoma and colonic adenoma
The destruction complex of beta-catenin in colorectal carcinoma and colonic adenoma. Guilherme Muniz Bourroul, et al. Einstein (Sao Paulo). 2016 Apr-Jun;14(2):135-142. PMC4943346, Figure 1

. The Wnt/beta-catenin signaling pathway. (A) In the presence of the destroyer complex, beta-catenin is degraded via adenomatous polyposis coli/axin/glycogen synthase kinase 3β. (B) When the binding of beta-catenin with the complex by destroying not occurs, then the beta-catenin is not phosphorylated and this protein penetrates the cell nucleus. Inside the nucleus, the beta-catenin binds to the transcription factor target genes lymphoid enhancing factor/T-cell factor to promote carcinogenesis.

Text mining of the figure suggests these Homo sapiens genes: CTNNB1, APC, CDH1
